# Prkaa1, protein kinase, AMP-activated, alpha 1 catalytic subunit (Rattus norvegicus)

Lipid-related gene in the LIPID MAPS Proteome Database (LMP012732). Gene ID 65248. UniProt P54645.

Synonyms: AMPKalpha1;
Alternate names: 5'-AMP-activated protein kinase catalytic subunit alpha-1; ACACA kinase; HMGCR kinase; AMPK alpha-1 chain; tau-protein kinase PRKAA1; acetyl-CoA carboxylase kinase; hydroxymethylglutaryl-CoA reductase kinase;
Map Location: 2q16
EC Number: 2.7.11.1
Summary: catalytic subunit of AMP-activated protein kinase; phosphorylates hepatic acetyl-CoA carboxylase and adipose hormone-sensitive lipase [RGD, Feb 2006]
Catalytic Activity: ATP + [acetyl-CoA carboxylase] = ADP + [acetyl-CoA carboxylase] phosphate.
Catalytic Activity: ATP + a protein = ADP + a phosphoprotein.
Catalytic Activity: ATP + [hydroxymethylglutaryl-CoA reductase (NADPH)] = ADP + [hydroxymethylglutaryl-CoA reductase (NADPH)] phosphate.
Catalytic Activity: ATP + [tau protein] = ADP + [tau protein] phosphate.
Cofactor: Name=Mg(2+); Xref=ChEBI:CHEBI:18420; Evidence= ;
Enzyme Regulation: Activated by phosphorylation on Thr-183. Binding of AMP to non-catalytic gamma subunit (PRKAG1, PRKAG2 or PRKAG3) results in allosteric activation, inducing phosphorylation on Thr-183. AMP-binding to gamma subunit also sustains activity by preventing dephosphorylation of Thr-183. ADP also stimulates Thr- 183 phosphorylation, without stimulating already phosphorylated AMPK. ATP promotes dephosphorylation of Thr-183, rendering the enzyme inactive. Under physiological conditions AMPK mainly exists in its inactive form in complex with ATP, which is much more abundant than AMP. Selectively inhibited by compound C (6-[4-(2- Piperidin-1-yl-ethoxy)-phenyl)]-3-pyridin-4-yl-pyyrazolo[1,5-a] pyrimidine. Activated by resveratrol, a natural polyphenol present in red wine, and S17834, a synthetic polyphenol. {ECO:0000269 PubMed:14511394, ECO:0000269 PubMed:14614828, ECO:0000269 PubMed:16054095, ECO:0000269 PubMed:16054096, ECO:0000269 PubMed:8910387}.
Function: Catalytic subunit of AMP-activated protein kinase (AMPK), an energy sensor protein kinase that plays a key role in regulating cellular energy metabolism. In response to reduction of intracellular ATP levels, AMPK activates energy-producing pathways and inhibits energy-consuming processes: inhibits protein, carbohydrate and lipid biosynthesis, as well as cell growth and proliferation. AMPK acts via direct phosphorylation of metabolic enzymes, and by longer-term effects via phosphorylation of transcription regulators. Also acts as a regulator of cellular polarity by remodeling the actin cytoskeleton; probably by indirectly activating myosin. Regulates lipid synthesis by phosphorylating and inactivating lipid metabolic enzymes such as ACACA, ACACB, GYS1, HMGCR and LIPE; regulates fatty acid and cholesterol synthesis by phosphorylating acetyl-CoA carboxylase (ACACA and ACACB) and hormone-sensitive lipase (LIPE) enzymes, respectively. Regulates insulin-signaling and glycolysis by phosphorylating IRS1, PFKFB2 and PFKFB3. AMPK stimulates glucose uptake in muscle by increasing the translocation of the glucose transporter SLC2A4/GLUT4 to the plasma membrane, possibly by mediating phosphorylation of TBC1D4/AS160. Regulates transcription and chromatin structure by phosphorylating transcription regulators involved in energy metabolism such as CRTC2/TORC2, FOXO3, histone H2B, HDAC5, MEF2C, MLXIPL/ChREBP, EP300, HNF4A, p53/TP53, SREBF1, SREBF2 and PPARGC1A. Acts as a key regulator of glucose homeostasis in liver by phosphorylating CRTC2/TORC2, leading to CRTC2/TORC2 sequestration in the cytoplasm. In response to stress, phosphorylates 'Ser-36' of histone H2B (H2BS36ph), leading to promote transcription. Acts as a key regulator of cell growth and proliferation by phosphorylating TSC2, RPTOR and ATG1/ULK1: in response to nutrient limitation, negatively regulates the mTORC1 complex by phosphorylating RPTOR component of the mTORC1 complex and by phosphorylating and activating TSC2. In response to nutrient limitation, promotes autophagy by phosphorylating and activating ATG1/ULK1. AMPK also acts as a regulator of circadian rhythm by mediating phosphorylation of CRY1, leading to destabilize it. May regulate the Wnt signaling pathway by phosphorylating CTNNB1, leading to stabilize it. Also has tau-protein kinase activity: in response to amyloid beta A4 protein (APP) exposure, activated by CAMKK2, leading to phosphorylation of MAPT/TAU; however the relevance of such data remains unclear in vivo. Also phosphorylates CFTR, EEF2K, KLC1, NOS3 and SLC12A1. {ECO:0000269 PubMed:10025949, ECO:0000269 PubMed:11069105, ECO:0000269 PubMed:11598104, ECO:0000269 PubMed:11724780, ECO:0000269 PubMed:12065600, ECO:0000269 PubMed:12740371, ECO:0000269 PubMed:14511394, ECO:0000269 PubMed:14709557, ECO:0000269 PubMed:17341212, ECO:0000269 PubMed:21204788, ECO:0000269 PubMed:2369897, ECO:0000269 PubMed:9029219}.
Ptm: Phosphorylated at Thr-183 by STK11/LKB1 in complex with STE20-related adapter-alpha (STRADA) pseudo kinase and CAB39. Also phosphorylated at Thr-183 by CAMKK2; triggered by a rise in intracellular calcium ions, without detectable changes in the AMP/ATP ratio. CAMKK1 can also phosphorylate Thr-183, but at a much lower level. Dephosphorylated by protein phosphatase 2A and 2C (PP2A and PP2C). Phosphorylated by ULK1 and ULK2; leading to negatively regulate AMPK activity and suggesting the existence of a regulatory feedback loop between ULK1, ULK2 and AMPK. There is some ambiguity for some phosphosites: Ser-360/Thr-368 and Ser- 486/Thr-488. Dephosphorylated by PPM1A and PPM1B (By similarity)
Ptm: Ubiquitinated
Similarity: Belongs to the protein kinase superfamily. CAMK Ser/Thr protein kinase family. SNF1 subfamily
Similarity: Contains 1 protein kinase domain
Subcellular Location: Cytoplasm . Nucleus . Note=In response to stress, recruited by p53/TP53 to specific promoters
Subunit: AMPK is a heterotrimer of an alpha catalytic subunit (PRKAA1 or PRKAA2), a beta (PRKAB1 or PRKAB2) and a gamma non- catalytic subunits (PRKAG1, PRKAG2 or PRKAG3). Interacts with FNIP1 and FNIP2. {ECO:0000269 PubMed:17851531, ECO:0000269 PubMed:21399626, ECO:0000269 PubMed:7961907}.
Tissue Specificity: Low expression in kidney, liver, lung, heart and brain.
KEGG pathways: Adipocytokine signaling pathway; AMPK signaling pathway; Circadian rhythm; FoxO signaling pathway; Hypertrophic cardiomyopathy (HCM); Insulin signaling pathway; mTOR signaling pathway; Non-alcoholic fatty liver disease (NAFLD); Oxytocin signaling pathway; PI3K-Akt signaling pathway; Regulation of autophagy
Reactome pathways: Energy dependent regulation of mTOR by LKB1-AMPK; IGF1R signaling cascade; Insulin receptor signalling cascade; IRS-mediated signalling; IRS-related events; IRS-related events triggered by IGF1R; mTOR signalling; PI3K Cascade; PKB-mediated events; Regulation of AMPK activity via LKB1; Regulation of Rheb GTPase activity by AMPK; Signaling by Insulin receptor; Signaling by Type 1 Insulin-like Growth Factor 1 Receptor (IGF1R); Signal Transduction
GO function: [acetyl-CoA carboxylase] kinase activity (IEA); AMP-activated protein kinase activity (IDA); ATP binding (IDA); chromatin binding (ISS); eukaryotic elongation factor-2 kinase activator activity (NAS); histone serine kinase activity (ISS); [hydroxymethylglutaryl-CoA reductase (NADPH)] kinase activity (IEA); kinase binding (IPI); metal ion binding (IEA); protein C-terminus binding (IPI); protein serine/threonine kinase activity (IDA); tau-protein kinase activity (IEA)
GO process: activation of MAPK activity (IEA); autophagy (IEA); cellular response to ethanol (IEP); cellular response to glucose starvation (ISS); cellular response to hydrogen peroxide (IEP); cellular response to hypoxia (IEP); cellular response to nutrient levels (ISS); cellular response to organonitrogen compound (IEP); cholesterol biosynthetic process (IEA); cold acclimation (IDA); fatty acid biosynthetic process (IEA); fatty acid homeostasis (IDA); fatty acid oxidation (IEA); glucose homeostasis (ISS); glucose metabolic process (IEA); lipid biosynthetic process (ISS); negative regulation of apoptotic process (ISS); negative regulation of glucose import in response to insulin stimulus (IMP); negative regulation of lipid catabolic process (ISS); negative regulation of TOR signaling (ISS); negative regulation of translation (NAS); positive regulation of autophagy (ISS); positive regulation of cell proliferation (IDA); positive regulation of fatty acid oxidation (NAS); positive regulation of gene expression (IEA); positive regulation of gluconeogenesis (NAS); positive regulation of glucose import (NAS); positive regulation of glycolytic process (IDA); protein heterooligomerization (IDA); protein phosphorylation (NAS); regulation of circadian rhythm (ISS); regulation of energy homeostasis (IDA); regulation of transcription, DNA-templated (IEA); regulation of vesicle-mediated transport (IMP); response to activity (IDA); response to caffeine (IDA); response to camptothecin (IEA); response to gamma radiation (ISS); response to UV (IEA); rhythmic process (IEA); transcription, DNA-templated (IEA); Wnt signaling pathway (IEA)
GO component: AMP-activated protein kinase complex (IDA); apical plasma membrane (IDA); cytoplasm (IDA); nucleus (ISS); protein complex (IDA)
Domains: 5'-AMP-activated protein kinase catalytic subunit alpha-1; KA1 domain/Ssp2 C-terminal domain; Protein kinase domain; Protein kinase, ATP binding site; Protein kinase-like domain; Serine/threonine-protein kinase, active site; Serine/threonine/dual specificity protein kinase, catalytic domain